MNXR174511: aliphatic nitrilase

Reaction: Aliphatic-Nitriles + 2 H2O = Carboxylates + NH4(+)
Not balanced or not checked.
Compounds:
- Aliphatic-Nitriles (MNXM491180; seedM:cpd22329), CN*, charge 0, SMILES [*]C#N
- H2O (WATER; mnx:WATER), H2O, charge 0, SMILES [H]O[H]
- Carboxylates (MNXM496984; seedM:cpd26675), CHO2*, charge 0, SMILES [*]C(=O)O[H]
- NH4(+) (MNXM729302; chebi:28938), H4N, charge 1, SMILES [H][N+]([H])([H])[H]
EC numbers: 3.5.5.7 (aliphatic nitrilase)

The same reaction in each source database:
- ModelSEED rxn18181 (aliphatic nitrilase; 3.5.5.7-RXN.c; aliphatic nitrile aminohydrolase): 2 H2O + Aliphatic-Nitriles = NH3 + Carboxylates
- ModelSEED rxn46736: 2 H2O + Aliphatic-Nitriles = NH4+ + Carboxylates
